burnettramic acid biosynthetic gene cluster (FunBGCs FBGC00141)

Organism: Aspergillus burnettii FRR 5400
Core enzymes: PKS-NRPS

Genes, in cluster order
- buaB (QBE85641.1): glycosyltransferase BuaB
- buaC (QBE85642.1): trans-acting enoylreductase BuaC
- buaD (QBE85643.1): cytochrome P450 monooxygenase BuaD
- buaE (QBE85645.1): 2OG-Fe(II)-dependent dioxygenase BuaE
- buaF (QBE85646.1): hypothetical protein BuaF
- buaG (QBE85647.1): cytochrome P450 monooxygenase BuaG
- buaA (QBE85649.1): polyketide synthase-nonribosomal peptide synthetase BuaA

References: PMID 30735051, doi:10.1021/acs.orglett.8b04042